A KEGG module

## Reaction steps
1) (S)-2,3-Epoxysqualene => Cycloartenol. (S)-2,3-Epoxysqualene <=> Cycloartenol (R03200, EC 5.4.99.8); catalysed by cycloartenol synthase (CAS1, K01853). Genes: Arabidopsis CAS1.
2) Cycloartenol => 24-Methylidenecycloartanol. Cycloartenol + S-Adenosyl-L-methionine <=> 24-Methylidenecycloartanol + S-Adenosyl-L-homocysteine (R07481, EC 2.1.1.41); catalysed by sterol 24-C-methyltransferase (SMT1, ERG6, K00559). Genes: budding yeast ERG6; Arabidopsis SMT1.
3) 24-Methylidenecycloartanol => 3beta-Hydroxy-4beta,14alpha-dimethyl-9beta,19-cyclo-5alpha-ergost-24(24(1))-en-4alpha-carboxylate. 24-Methylidenecycloartanol + 6 Ferrocytochrome b5 + 3 Oxygen + 6 H+ <=> 3beta-Hydroxy-4beta,14alpha-dimethyl-9beta,19-cyclo-5alpha-ergost-24(24(1))-en-4alpha-carboxylate + 6 Ferricytochrome b5 + 4 H2O (R12377, EC 1.14.18.10); catalysed by plant 4,4-dimethylsterol C-4alpha-methyl-monooxygenase (SMO1, K14423). Genes: Arabidopsis SMO1-1, AT4G22755, SMO1-2.
4) 3beta-Hydroxy-4beta,14alpha-dimethyl-9beta,19-cyclo-5alpha-ergost-24(24(1))-en-4alpha-carboxylate => Cycloeucalenone. 3beta-Hydroxy-4beta,14alpha-dimethyl-9beta,19-cyclo-5alpha-ergost-24(24(1))-en-4alpha-carboxylate + NAD+ <=> Cycloeucalenone + NADH + CO2 + H+ (R12371, EC 1.1.1.418); catalysed by plant 3beta-hydroxysteroid-4alpha-carboxylate 3-dehydrogenase (K23558). Genes: Arabidopsis 3BETAHSD/D1, 3BETAHSD/D2, AT2G43420.
5) Cycloeucalenone => Cycloeucalenol. Cycloeucalenone + NADPH + H+ <=> Cycloeucalenol + NADP+ (R12399, EC 1.1.1.270).
6) Cycloeucalenol => Obtusifoliol. Cycloeucalenol <=> Obtusifoliol (R03775, EC 5.5.1.9); catalysed by cycloeucalenol cycloisomerase (CPI1, K08246). Genes: Arabidopsis CPI1.
7) Obtusifoliol => 4alpha-Methyl-5alpha-ergosta-8,14,24(28)-trien-3beta-ol. Obtusifoliol + 3 [Reduced NADPH---hemoprotein reductase] + 3 Oxygen <=> 4alpha-Methyl-5alpha-ergosta-8,14,24(28)-trien-3beta-ol + Formate + 3 [Oxidized NADPH---hemoprotein reductase] + 4 H2O (R05731, EC 1.14.14.154); catalysed by sterol 14alpha-demethylase (CYP51, K05917). Genes: human CYP51A1; budding yeast ERG11; Arabidopsis CYP51G1.
8) 4alpha-Methyl-5alpha-ergosta-8,14,24(28)-trien-3beta-ol => 4alpha-Methylfecosterol. 4alpha-Methyl-5alpha-ergosta-8,14,24(28)-trien-3beta-ol + NADPH + H+ <=> 4alpha-Methylfecosterol + NADP+ (R07483, EC 1.3.1.70); catalysed by Delta14-sterol reductase (TM7SF2, ERG24, K00222). Genes: human TM7SF2; budding yeast ERG24; Arabidopsis FK.
9) 4alpha-Methylfecosterol => 24-Methylenelophenol. 4alpha-Methylfecosterol <=> 24-Methylenelophenol (R07484, EC 5.3.3.5); catalysed by cholestenol Delta-isomerase (EBP, K01824). Genes: human EBP; Arabidopsis HYD1.
10) 24-Methylenelophenol => 24-Ethylidenelophenol. S-Adenosyl-L-methionine + 24-Methylenelophenol <=> S-Adenosyl-L-homocysteine + 24-Ethylidenelophenol (R05776, EC 2.1.1.143); catalysed by 24-methylenesterol C-methyltransferase (K08242). Genes: Arabidopsis SMT2, SMT3.
11) 24-Ethylidenelophenol => 4alpha-Carboxy-stigmasta-7,24(24(1))-dien-3beta-ol. 24-Ethylidenelophenol + 6 Ferrocytochrome b5 + 3 Oxygen + 6 H+ <=> 4alpha-Carboxy-stigmasta-7,24(24(1))-dien-3beta-ol + 6 Ferricytochrome b5 + 4 H2O (R12379, EC 1.14.18.11); catalysed by plant 4alpha-monomethylsterol monooxygenase (SMO2, K14424). Genes: Arabidopsis SMO2-1, SMO2-2.
12) 4alpha-Carboxy-stigmasta-7,24(24(1))-dien-3beta-ol => Avenastenone. 4alpha-Carboxy-stigmasta-7,24(24(1))-dien-3beta-ol + NAD+ <=> Avenastenone + NADH + CO2 + H+ (R12376, EC 1.1.1.418); catalysed by plant 3beta-hydroxysteroid-4alpha-carboxylate 3-dehydrogenase (K23558). Genes: Arabidopsis 3BETAHSD/D1, 3BETAHSD/D2, AT2G43420.
13) Avenastenone => Delta7-Avenasterol. Avenastenone + NADPH + H+ <=> Delta7-Avenasterol + NADP+ (R12401, EC 1.1.1.270).
14) Delta7-Avenasterol => 5-Dehydroavenasterol. Delta7-Avenasterol + 2 Ferrocytochrome b5 + Oxygen + 2 H+ <=> 5-Dehydroavenasterol + 2 Ferricytochrome b5 + 2 H2O (R07486, EC 1.14.19.20); catalysed by Delta7-sterol 5-desaturase (SC5DL, ERG3, K00227). Genes: human SC5D; budding yeast ERG3; Arabidopsis STE1, AT3G02590.
15) 5-Dehydroavenasterol => Isofucosterol. 5-Dehydroavenasterol <=> Isofucosterol (R07487, EC 1.3.1.21); catalysed by 7-dehydrocholesterol reductase (DHCR7, K00213). Genes: human DHCR7; Arabidopsis DWF5.
16) Isofucosterol => beta-Sitosterol. Isofucosterol + NADPH + H+ <=> beta-Sitosterol + NADP+ (R07488, EC 1.3.1.-); catalysed by Delta24-sterol reductase (DHCR24, DWF1, K09828). Genes: human DHCR24; Arabidopsis DWF1.
17) From the product of step 9: 24-Methylenelophenol => 3beta-Hydroxyergosta-7,24(24(1))-dien-4alpha-carboxylate. 24-Methylenelophenol + 6 Ferrocytochrome b5 + 3 Oxygen + 6 H+ <=> 3beta-Hydroxyergosta-7,24(24(1))-dien-4alpha-carboxylate + 6 Ferricytochrome b5 + 4 H2O (R12378, EC 1.14.18.11); catalysed by plant 4alpha-monomethylsterol monooxygenase (SMO2, K14424). Genes: Arabidopsis SMO2-1, SMO2-2.
18) 3beta-Hydroxyergosta-7,24(24(1))-dien-4alpha-carboxylate => Episterone. 3beta-Hydroxyergosta-7,24(24(1))-dien-4alpha-carboxylate + NAD+ <=> Episterone + NADH + CO2 + H+ (R12375, EC 1.1.1.418); catalysed by plant 3beta-hydroxysteroid-4alpha-carboxylate 3-dehydrogenase (K23558). Genes: Arabidopsis 3BETAHSD/D1, 3BETAHSD/D2, AT2G43420.
19) Episterone => Episterol. Episterone + NADPH + H+ <=> Episterol + NADP+ (R12400, EC 1.1.1.270).
20) Episterol => 5-Dehydroepisterol. Episterol + 2 Ferrocytochrome b5 + Oxygen + 2 H+ <=> 5-Dehydroepisterol + 2 Ferricytochrome b5 + 2 H2O (R07491, EC 1.14.19.20); catalysed by Delta7-sterol 5-desaturase (SC5DL, ERG3, K00227). Genes: human SC5D; budding yeast ERG3; Arabidopsis STE1, AT3G02590.
21) 5-Dehydroepisterol => 24-Methylenecholesterol. 5-Dehydroepisterol <=> 24-Methylenecholesterol (R07492, EC 1.3.1.21); catalysed by 7-dehydrocholesterol reductase (DHCR7, K00213). Genes: human DHCR7; Arabidopsis DWF5.
22) 24-Methylenecholesterol => Campesterol. 24-Methylenecholesterol + NADPH + H+ <=> Campesterol + NADP+ (R07493, EC 1.3.1.-); catalysed by Delta24-sterol reductase (DHCR24, DWF1, K09828). Genes: human DHCR24; Arabidopsis DWF1.

## Required orthologs, block by block
1) cycloartenol synthase (CAS1, K01853)
2) sterol 24-C-methyltransferase (SMT1, ERG6, K00559)
3) plant 4,4-dimethylsterol C-4alpha-methyl-monooxygenase (SMO1, K14423)
4) plant 3beta-hydroxysteroid-4alpha-carboxylate 3-dehydrogenase (K23558)
5) a step with no known enzyme
6) cycloeucalenol cycloisomerase (CPI1, K08246)
7) sterol 14alpha-demethylase (CYP51, K05917)
8) Delta14-sterol reductase (TM7SF2, ERG24, K00222)
9) cholestenol Delta-isomerase (EBP, K01824)
10) 24-methylenesterol C-methyltransferase (K08242)
11) plant 4alpha-monomethylsterol monooxygenase (SMO2, K14424)
12) Delta7-sterol 5-desaturase (SC5DL, ERG3, K00227)
13) 7-dehydrocholesterol reductase (DHCR7, K00213)
14) Delta24-sterol reductase (DHCR24, DWF1, K09828)

## Logical definition
K01853 K00559 K14423 K23558 -- K08246 K05917 K00222 K01824 K08242 K14424 K00227 K00213 K09828

## Organisms with the complete set
  156 genomes: Plants 156
  Including Arabidopsis thaliana (thale cress)

This module is Phytosterol biosynthesis, squalene 2,3-epoxide => campesterol/sitosterol.
KEGG module M00917
Class: Pathway modules > Lipid metabolism > Sterol biosynthesis

## Pathways
  Steroid biosynthesis (map00100)
  Metabolic pathways (map01100)
  Biosynthesis of secondary metabolites (map01110)

## References
  Sonawane PD et al. Plant cholesterol biosynthetic pathway overlaps with phytosterol metabolism. Nat Plants 3:16205 (2016) doi:10.1038/nplants.2016.205
